EC 3.4.21.20: cathepsin G (BRENDA) (part 3 of 5)
Reaction: specificity similar to chymotrypsin C

Inhibitors (-) (continued):
- chymotrypsin inhibitor 1 (Apis mellifera); Homo sapiens [Bania 1999]
- chymotrypsin inhibitor 2 (Apis mellifera); Homo sapiens [Bania 1999]
- chymotrypsin inhibitor 3 (Apis mellifera); Homo sapiens [Bania 1999]
- cysteine protease inhibitor E64; Homo sapiens [Burster 2010a]
- dermatan sulfate (25 kDa, protection of laminin and fibronectin against degradation by cathepsin G); Homo sapiens [Ledoux 2003]
- dichloroisocoumarin; Homo sapiens [Maison 1991]
- diethyl 1-naphthylmethylphosphonate; Homo sapiens [Greco 2002]
- diisopropylfluorophosphate; Homo sapiens, Oryctolagus cuniculus [Tschesche 1984, Barrett 1981, Cavarra 1995, Maison 1991]
- dinaphthalen-2-yl [[[(benzyloxy)carbonyl]amino](4-carbamimidamidophenyl)methyl]phosphonate; Homo sapiens [Sienczyk 2008]
- diphenyl (1-[[(benzyloxy)carbonyl]amino]-3-carbamimidamidopropyl)phosphonate; Homo sapiens [Sienczyk 2008]
- diphenyl (4-amino-1-[[(benzyloxy)carbonyl]amino]butyl)phosphonate (5% inhibition, 221 microM); Homo sapiens [Sienczyk 2008]
- diphenyl [(4-aminophenyl)[[(benzyloxy)carbonyl]amino]methyl]phosphonate; Homo sapiens [Sienczyk 2008]
- diphenyl [[[(benzyloxy)carbonyl]amino](4-carbamimidamidophenyl)methyl]phosphonate (more potent inhibitor for related proteases than cathepsin G); Homo sapiens [Sienczyk 2008]
- diphenyl [[[(benzyloxy)carbonyl]amino](4-carbamimidoylphenyl)methyl]phosphonate (30% inhibition, 112 microM); Homo sapiens [Sienczyk 2008]
- diphenyl [[[(benzyloxy)carbonyl]amino](6-carbamimidoylnaphthalen-2-yl)methyl]phosphonate (5% inhibition, 112 microM); Homo sapiens [Sienczyk 2008]
- diphenyl [[[(benzyloxy)carbonyl]amino](phenyl)methyl]phosphonate (more potent inhibitor for related proteases than cathepsin G); Homo sapiens [Sienczyk 2008]
- ecotin; Homo sapiens [Sambrano 2000]
- Eglin c; Homo sapiens, Rattus norvegicus [Virca 1984, Braun 1987, Ermolieff 1994]
- furoylsaccharin; Oryctolagus cuniculus [Cavarra 1995]
- glut-11-oxo-beta-boswellic acid (0.01 mM 20% cathepsin G activity compared to control); Homo sapiens [Tausch 2009]
- heparan sulfate (60 kDa, protection of laminin and fibronectin against degradation by cathepsin G); Homo sapiens [Ledoux 2003]
- heparin (12 kDa, 1:1 binding stoichiometry with cathepsin G, protection of laminin and fibronectin against degradation by cathepsin G); Homo sapiens [Ledoux 2003]
- heparin N; Homo sapiens [Sissi 2006]
- heparin S0; Homo sapiens [Sissi 2006]
- heparin S1; Homo sapiens [Sissi 2006]
- heparin S2; Homo sapiens [Sissi 2006]
- heparin S3; Homo sapiens [Sissi 2006]
- high molecular mass kininogen (i.e. HK, human, competitive, inhibits platelet activation by the enzyme completely by complex formation with the enzyme); Homo sapiens [Selim 2001]
- JNJ-10311795 (inhibitor of cathepsin G and chymase. The possibility to inhibit both cathepsin G and chymase with a single molecule suggests an opportunity in the treatment of asthma and chronic obstructive pulmonary disease); Homo sapiens [de Garavilla 2005]
- L-1-tosylamido-2-phenylethyl chloromethyl ketone (weak inhibition); Homo sapiens [Biggs 2001]
- L-valyl-N-([4-[bis(tert-butoxycarbonyl)carbamimidamido]phenyl][bis[4-(methylsulfanyl)phenoxy]phosphoryl]methyl)-O-tert-butyl-L-threoninamide; Homo sapiens [Sienczyk 2008]
- L-valyl-N-[[bis[4-(methylsulfanyl)phenoxy]phosphoryl](4-carbamimidamidophenyl)methyl]-L-threoninamide; Homo sapiens [Sienczyk 2008]
- leupeptin; Homo sapiens [Burster 2010a]
- Lys16-aprotinin; Homo sapiens [Raymond 2010]
- Lys16-aprotinin (inhibits mutant enzymes A226E and S189A/A226E); Mus musculus [Raymond 2010]
- monocyte neutrophil elastase inhibitor; Homo sapiens [Korkmaz 2008a]
- mutant R346F of plasminogen activator inhibitor-1; Homo sapiens [Stefansson 2004]
- N-[(9H-fluoren-9-ylmethoxy)carbonyl]-L-valyl-N-([4-[bis(tert-butoxycarbonyl)carbamimidamido]phenyl][bis[4-(methylsulfanyl)phenoxy]phosphoryl]methyl)-O-tert-butyl-L-threoninamide; Homo sapiens [Sienczyk 2008]
- N-[[bis[4-(methylsulfanyl)phenoxy]phosphoryl](4-carbamimidamidophenyl)methyl]-L-threoninamide (two times more active against cathepsin G than against trypsin); Homo sapiens [Sienczyk 2008]
- N-acetyl-L-phenylalanyl-L-valyl-N-([4-[bis(tert-butoxycarbonyl)carbamimidamido]phenyl][bis[4-(methylsulfanyl)phenoxy]phosphoryl]methyl)-O-tert-butyl-L-threoninamide; Homo sapiens [Sienczyk 2008]
- N-acetyl-L-phenylalanyl-L-valyl-N-[[bis[4-(methylsulfanyl)phenoxy]phosphoryl](4-carbamimidamidophenyl)methyl]-L-threoninamide; Homo sapiens [Sienczyk 2008]
- N-succinyl-L-Ala-L-Ala-L-Pro-L-Phe-chloromethylketone (irreversible inhibitor); Homo sapiens [Korkmaz 2011]
- N-succinyl-L-Val-L-Pro-L-Phe(OPh)2 (irreversible CatG inhibitor, complete inhibition at 0.01 mM); Bos taurus [Palesch 2011]
- N-succinyl-L-Val-L-Pro-L-Phe-(OPh)2 (irreversible inhibitor); Homo sapiens [Korkmaz 2011]
- N-tosyl-L-phenylalanine chloromethyl ketone; Mus musculus [Wilson 2009b]
- N-tosyl-L-phenylalanine chloromethyl ketone (TPCK, inhibitor of the proteolytic activity of cathepsin G, effectively eliminated cathepsin G-induced chemotaxis of monocytes); Homo sapiens, Mus musculus [Wilson 2009a]
- Na-tosyl-Phe-chloromethylketone (effectively inhibited the action of cathepsin G against the substrate at a concentration of 1 mmol/l); Mus musculus [Wilson 2008]
- Na-tosyl-Phe-chloromethylketone (inhibition of Cathepsin G reduces tumor vascularity); Mus musculus [Wilson 2010]
- pepstatin (15% inhibition after 30 min at 0.1 mM at 25°C); Canis lupus familiaris [Berlov 2001]
- pepstatin A-penetratin; Homo sapiens [Zou 2011]
- phenylmethylsulfonyl fluoride; Homo sapiens, Oryctolagus cuniculus [Tschesche 1984, Barrett 1981, Cavarra 1995]
- phenylmethylsulfonyl fluoride (reversible CatG inhibitor, complete inhibition at 0.01 mM); Bos taurus [Palesch 2011]
- plasma serine protease inhibitor ACT; Homo sapiens [Moriuchi 2000]
- PMSF; Homo sapiens [Miyata 2007]
- PMSF (97% inactivation at 0.02 mM in isopropanol, 22°C, reversible); Homo sapiens [Tani 2001]
- PMSF (complete inhibition at 0.2 mM after 20 h at 25°C); Canis lupus familiaris [Berlov 2001]
- protease inhibitor PI6; Homo sapiens [Korkmaz 2008a]
- RG1150 (i.e. carboxymethyl-benzylamide-dextran derivative, protection of laminin and fibronectin against degradation by cathepsin G); Homo sapiens [Ledoux 2003]
- RG1192 (i.e. carboxymethyl-benzylamide-dextran sulfate derivative, protection of laminin and fibronectin against degradation by cathepsin G); Homo sapiens [Ledoux 2003]
- RG1503 (i.e. carboxymethyl-dextran sulfate derivative, protection of laminin and fibronectin against degradation by cathepsin G); Homo sapiens [Ledoux 2003]
- secretory leukocyteprotease inhibitor; Homo sapiens [Korkmaz 2008a]
- serpin; Homo sapiens [Korkmaz 2008a]
- Soybean trypsin inhibitor; Homo sapiens [Maison 1991]
- Soybean trypsin inhibitor (complete inhibition at 0.2 mM after 30 min at 25°C); Canis lupus familiaris [Berlov 2001]
- specific Cat-G inhibitor (1 microM, decrease of enzyme activity by 43%); Homo sapiens [Dabek 2009]
- squamous cell carcinoma antigen 2; Homo sapiens [Korkmaz 2008a]
- thrombospondin 1; Homo sapiens [Hogg 1993]
- tosylphenylalanyl chloromethane; Homo sapiens [Barrett 1981, Starkey 1976a]
- ursolic acid (0.01 mM, 80% cathepsin G activity compared to control); Homo sapiens [Tausch 2009]

Ki:
- 0.000000015 mM for ecotin; Homo sapiens [Sambrano 2000]
- 0.00000011 mM for RG1150 (pH 7.4, 25°C, with substrate succinyl-Ala-Ala-Pro-Phe-thiobenzyl ester); Homo sapiens [Ledoux 2003]
- 0.00000017 mM for RG1192 (pH 7.4, 25°C, with substrate succinyl-Ala-Ala-Pro-Phe-thiobenzyl ester); Homo sapiens [Ledoux 2003]
- 0.00000017 mM for RG1192 (pH 7.4, 25°C, with substrate succinyl-Ala-Ala-Pro-Phe-thiobenzyl ester, at physiologic ionic strength); Homo sapiens [Ledoux 2003]
- 0.0000008 mM for dermatan sulfate (pH 7.4, 25°C, with substrate succinyl-Ala-Ala-Pro-Phe-4-nitroanilide); Homo sapiens [Ledoux 2003]
- 0.0000008 mM for heparin (pH 7.4, 25°C, with substrate succinyl-Ala-Ala-Pro-Phe-4-nitroanilide); Homo sapiens [Ledoux 2003]
- 0.0000012 mM for RG1503 (pH 7.4, 25°C, with substrate succinyl-Ala-Ala-Pro-Phe-4-nitroanilide, in presence of 0.1 Na+); Homo sapiens [Ledoux 2003]
- 0.000003 mM for heparan sulfate (pH 7.4, 25°C, with substrate succinyl-Ala-Ala-Pro-Phe-4-nitroanilide); Homo sapiens [Ledoux 2003]
- 0.00003 mM for heparin S2 (pH 7.4); Homo sapiens [Sissi 2006]
- 0.000038 mM for JNJ-10311795; Homo sapiens [de Garavilla 2005]
- 0.00005-0.00006 mM for [2-(3-[(piperidin-4-yl)-methyl-carbamoyl]-naphthalen-2-yl)1-naphthalen-1-yl-2-oxo-ethyl]-phosphonic acid; Homo sapiens [Greco 2002]
- 0.00081 mM for heparin S3 (pH 7.4); Homo sapiens [Sissi 2006]
- 0.00082 mM for heparin S0 (pH 7.4); Homo sapiens [Sissi 2006]
- 0.00172 mM for heparin N (pH 7.4); Homo sapiens [Sissi 2006]
- 0.00213 mM for heparin S1 (pH 7.4); Homo sapiens [Sissi 2006]
- 0.0071 mM for alpha-1 proteinase inhibitor; Homo sapiens [Stefansson 2004]
- 0.027 mM for alpha-1-antichymotrypsin; Homo sapiens [Stefansson 2004]
- 0.27 mM for Lys16-aprotinin (wild type enzyme, in 1.8 M NaCl, pH 8.0, 37°C); Homo sapiens [Raymond 2010]
- 0.59 mM for mutant R346F of plasminogen activator inhibitor-1; Homo sapiens [Stefansson 2004]
- 1.66 mM for Lys16-aprotinin (mutant enzyme S189A/A226E, in 1.8 M NaCl, pH 8.0, 37°C); Mus musculus [Raymond 2010]
- 2.48 mM for Lys16-aprotinin (mutant enzyme A226E, in 1.8 M NaCl, pH 8.0, 37°C); Mus musculus [Raymond 2010]

KM:
- kinetics; Homo sapiens [Lesner 2008, Wysocka 2007]
- 0.0021 mM for 7-methoxycoumarin-4-yl-acetyl-Phe-Val-Thr-(4-guanidine-L-phenylalanyl)-Ser-Trp-amino benzoyl-NH2 (pH 7.5, 25°C); Homo sapiens [Lesner 2008]
- 0.0032 mM for 7-methoxycoumarin-4-yl-acetyl-Phe-Val-Thr-(4-guanidine-L-phenylalanyl)-Ser-Phe-amino benzoyl-NH2 (pH 7.5, 25°C); Homo sapiens [Lesner 2008]
- 0.0035 mM for 7-methoxycoumarin-4-yl-acetyl-Phe-Val-Thr-(4-guanidine-L-phenylalanyl)-Ser-Asp-amino benzoyl-NH2 (pH 7.5, 25°C); Homo sapiens [Lesner 2008]
- 0.0097 mM for 7-methoxycoumarin-4-yl-acetyl-Phe-Val-Thr-(4-guanidine-L-phenylalanyl)-amino benzoyl-NH2 (pH 7.5, 25°C); Homo sapiens [Lesner 2008]
- 0.0099 mM for 7-methoxycoumarin-4-yl-acetyl-Phe-Val-Thr-(4-guanidine-L-phenylalanyl)-Ser-amino benzoyl-NH2 (pH 7.5, 25°C); Homo sapiens [Lesner 2008]
- 0.12 mM for N-succinyl-L-Val-L-Pro-L-Phe-4-nitroanilide (wild type enzyme, in 1.8 M NaCl, pH 8.0, 37°C); Mus musculus [Raymond 2010]
- 0.2 mM for N-succinyl-L-Val-L-Pro-L-Phe-4-nitroanilide (wild type enzyme, in PBS buffer, pH 8.0, 37°C); Mus musculus [Raymond 2010]
- 0.203 mM for acetyl-Phe-Val-Thr-(4-guanidine-L-phenylalanyl)-amino benzoyl-NH2 (pH 7.5, 25°C); Homo sapiens [Lesner 2008]
- 0.24 mM for succinyl-Phe-Leu-Phe-p-nitroanilide; Rattus norvegicus [Bjoerk 1990]
- 0.37 mM for N-succinyl-L-Val-L-Pro-L-Phe-4-nitroanilide (mutant enzyme S189A/A226E, in PBS buffer, pH 8.0, 37°C); Mus musculus [Raymond 2010]
- 0.42 mM for N-benzoyl-L-tyrosine ethyl ester (pH 7.0-9.0, 25°C); Canis lupus familiaris [Berlov 2001]
- 0.52 mM for N-acetyl-L-phenylalanine-p-nitrophenyl ester; Rattus norvegicus [Virca 1984]
- 0.63 mM for N-succinyl-L-Val-L-Pro-L-Phe-4-nitroanilide (mutant enzyme A226E, in PBS buffer, pH 8.0, 37°C); Mus musculus [Raymond 2010]
- 0.69 mM for N-succinyl-L-Val-L-Pro-L-Phe-4-nitroanilide (wild type enzyme, in PBS buffer, pH 8.0, 37°C); Homo sapiens [Raymond 2010]
- 0.86 mM for N-succinyl-Ala-Ala-Pro-Phe-4-nitroanilide; Rattus norvegicus [Bjoerk 1990]
- 1.49 mM for methoxysuccinyl-L-alanine-L-alanine-L-proline-L-valine-p-nitroanilide; Homo sapiens [Virca 1984]
- 1.73 mM for N-succinyl-L-Val-L-Pro-L-Phe-4-nitroanilide (wild type enzyme, in 1.8 M NaCl, pH 8.0, 37°C); Homo sapiens [Raymond 2010]
- 1.88 mM for N-succinyl-L-Val-L-Pro-L-Phe-4-nitroanilide (mutant enzyme S189A/A226E, in 1.8 M NaCl, pH 8.0, 37°C); Mus musculus [Raymond 2010]
- 2.6 mM for N-benzoyl-L-tyrosine ethyl ester; Homo sapiens [Starkey 1976a]
- 2.7 mM for succinyl-Ala-Ala-Pro-Leu-p-nitroanilide; Oryctolagus cuniculus [Cavarra 1995]
- 3.1 mM for N-succinyl-L-Val-L-Pro-L-Phe-4-nitroanilide (mutant enzyme A226E, in 1.8 M NaCl, pH 8.0, 37°C); Mus musculus [Raymond 2010]
- 3.9 mM for succinyl-Ala-Ala-Pro-Leu-p-nitroanilide; Oryctolagus cuniculus [Cavarra 1995]

kcat:
- 0.025 s-1 for 7-methoxycoumarin-4-yl-acetyl-Phe-Val-Thr-(4-guanidine-L-phenylalanyl)-amino benzoyl-NH2 (pH 7.5, 25°C); Homo sapiens [Lesner 2008]
- 0.421 s-1 for 7-methoxycoumarin-4-yl-acetyl-Phe-Val-Thr-(4-guanidine-L-phenylalanyl)-Ser-amino benzoyl-NH2 (pH 7.5, 25°C); Homo sapiens [Lesner 2008]
- 0.512 s-1 for 7-methoxycoumarin-4-yl-acetyl-Phe-Val-Thr-(4-guanidine-L-phenylalanyl)-Ser-Phe-amino benzoyl-NH2 (pH 7.5, 25°C); Homo sapiens [Lesner 2008]
- 0.524 s-1 for 7-methoxycoumarin-4-yl-acetyl-Phe-Val-Thr-(4-guanidine-L-phenylalanyl)-Ser-Trp-amino benzoyl-NH2 (pH 7.5, 25°C); Homo sapiens [Lesner 2008]
- 0.604 s-1 for 7-methoxycoumarin-4-yl-acetyl-Phe-Val-Thr-(4-guanidine-L-phenylalanyl)-Ser-Asp-amino benzoyl-NH2 (pH 7.5, 25°C); Homo sapiens [Lesner 2008]
- 100 s-1 for N-succinyl-L-Val-L-Pro-L-Phe-4-nitroanilide (wild type enzyme, in 1.8 M NaCl, pH 8.0, 37°C); Homo sapiens [Raymond 2010]
- 12 s-1 for N-succinyl-L-Val-L-Pro-L-Phe-4-nitroanilide (mutant enzyme A226E, in PBS buffer, pH 8.0, 37°C); Mus musculus [Raymond 2010]
- 14 s-1 for N-succinyl-L-Val-L-Pro-L-Phe-4-nitroanilide (wild type enzyme, in PBS buffer, pH 8.0, 37°C); Homo sapiens [Raymond 2010]
- 16 s-1 for N-succinyl-L-Val-L-Pro-L-Phe-4-nitroanilide (mutant enzyme S189A/A226E, in 1.8 M NaCl, pH 8.0, 37°C); Mus musculus [Raymond 2010]
- 16.5 s-1 for methoxysuccinyl-L-alanine-L-alanine-L-proline-L-valine-p-nitrophenylanilide; Rattus norvegicus [Virca 1984]
- 19 s-1 for acetyl-Phe-Val-Thr-(4-guanidine-L-phenylalanyl)-amino benzoyl-NH2 (pH 7.5, 25°C); Homo sapiens [Lesner 2008]
- 20.2 s-1 for N-acetyl-L-phenylalanine-p-nitrophenyl ester; Rattus norvegicus [Virca 1984]
- 22 s-1 for N-succinyl-L-Val-L-Pro-L-Phe-4-nitroanilide (mutant enzyme A226E, in 1.8 M NaCl, pH 8.0, 37°C); Mus musculus [Raymond 2010]
- 3 s-1 for N-benzoyl-L-tyrosine ethyl ester; Homo sapiens [Starkey 1976a]
- 33 s-1 for N-succinyl-L-Val-L-Pro-L-Phe-4-nitroanilide (wild type enzyme, in PBS buffer, pH 8.0, 37°C); Mus musculus [Raymond 2010]
- 41 s-1 for N-succinyl-L-Val-L-Pro-L-Phe-4-nitroanilide (wild type enzyme, in 1.8 M NaCl, pH 8.0, 37°C); Mus musculus [Raymond 2010]
- 6 s-1 for methoxysuccinyl-L-alanine-L-alanine-L-proline-L-valine-p-nitroanilide; Homo sapiens [Virca 1984]
- 6.08 s-1 for 7-methoxycoumarin-4-yl-acetyl-Phe-Val-Thr-(4-guanidine-L-phenylalanyl)-Ser-Asp-amino benzoyl-NH2 (pH 7.5, 25°C); Homo sapiens [Lesner 2008]
- 6.08 s-1 for 7-methoxycoumarin-4-yl-acetyl-Phe-Val-Thr-(4-guanidine-L-phenylalanyl)-Ser-Trp-amino benzoyl-NH2 (pH 7.5, 25°C); Homo sapiens [Lesner 2008]
- 68.3 s-1 for N-acetyl-L-phenylalanine-p-nitrophenyl ester; Homo sapiens [Virca 1984]
- 9 s-1 for N-succinyl-L-Val-L-Pro-L-Phe-4-nitroanilide (mutant enzyme S189A/A226E, in PBS buffer, pH 8.0, 37°C); Mus musculus [Raymond 2010]

kcat/KM:
- 0.154 mM-1 s-1 for (7-aminocoumarin-4-yl)acetyl-Gly-Phe(F)5-Tle-Pro-Phe-norvaline-Asp-3-Pal-Gly-Lys(DNP)-Gly-NH2 (at pH 7.4 and 37°C); Homo sapiens [Groborz 2019]
- 0.17 mM-1 s-1 for (7-aminocoumarin-4-yl)acetyl-Gly-Phe(F)5-Tle-Pro-Phe-norvaline-Asp-Met(O)2-Gly-Lys(DNP)-Gly-NH2 (at pH 7.4 and 37°C); Homo sapiens [Groborz 2019]
- 0.179 mM-1 s-1 for (7-aminocoumarin-4-yl)acetyl-Gly-His(Bzl)-Tle-Pro-Phe-Ser-Asp-Lys(Tfa)-Gly-Lys(DNP)-Gly-NH2 (at pH 7.4 and 37°C); Homo sapiens [Groborz 2019]
- 0.191 mM-1 s-1 for (7-aminocoumarin-4-yl)acetyl-Gly-His(Bzl)-Tle-Pro-Phe-norvaline-Asp-3-Pal-Gly-Lys(DNP)-Gly-NH2 (at pH 7.4 and 37°C); Homo sapiens [Groborz 2019]
- 0.207 mM-1 s-1 for (7-aminocoumarin-4-yl)acetyl-Gly-His(Bzl)-Tle-Pro-Phe-Ser-Asp-Met(O)-Gly-Lys(DNP)-Gly-NH2 (at pH 7.4 and 37°C); Homo sapiens [Groborz 2019]
- 153.8 mM-1 s-1 for Abz-TPFSALQ-EDDnp (at 37°C in 50mM HEPES buffer (pH 7.4), 100 mM NaCl); Homo sapiens [Korkmaz 2011]
- 162 mM-1 s-1 for Abz-GIATFRMLMPEQ-EDDnp (at 37°C in 50mM HEPES buffer (pH 7.4), 100 mM NaCl); Homo sapiens [Korkmaz 2011]
- 170 mM-1 s-1 for N-succinyl-L-Val-L-Pro-L-Phe-4-nitroanilide (wild type enzyme, in PBS buffer, pH 8.0, 37°C); Mus musculus [Raymond 2010]
- 1700 mM-1 s-1 for Abz-GIEPFSDPMPEQ-EDDnp (at 37°C in 50mM HEPES buffer (pH 7.4), 100 mM NaCl); Homo sapiens [Korkmaz 2011]
- 175 mM-1 s-1 for Abz-GIATFDMLMPEQ-EDDnp (at 37°C in 50mM HEPES buffer (pH 7.4), 100 mM NaCl); Homo sapiens [Korkmaz 2011]
- 19 mM-1 s-1 for N-succinyl-L-Val-L-Pro-L-Phe-4-nitroanilide (mutant enzyme A226E, in PBS buffer, pH 8.0, 37°C); Mus musculus [Raymond 2010]
- 190 mM-1 s-1 for Abz-GIEPKSDPMPEQ-EDDnp (at 37°C in 50mM HEPES buffer (pH 7.4), 100 mM NaCl); Homo sapiens [Korkmaz 2011]
- 20 mM-1 s-1 for N-succinyl-L-Val-L-Pro-L-Phe-4-nitroanilide (wild type enzyme, in PBS buffer, pH 8.0, 37°C); Homo sapiens [Raymond 2010]
- 2054 mM-1 s-1 for Abz-GIAPFCDLMPEQ-EDDnp (at 37°C in 50mM HEPES buffer (pH 7.4), 100 mM NaCl); Homo sapiens [Korkmaz 2011]
- 217 mM-1 s-1 for Abz-GIATFSMLMPEQ-EDDnp (at 37°C in 50mM HEPES buffer (pH 7.4), 100 mM NaCl); Homo sapiens [Korkmaz 2011]
- 24 mM-1 s-1 for N-succinyl-L-Val-L-Pro-L-Phe-4-nitroanilide (mutant enzyme S189A/A226E, in PBS buffer, pH 8.0, 37°C); Mus musculus [Raymond 2010]
- 263 mM-1 s-1 for Abz-GIATFCMLMPEQ-EDDnp (at 37°C in 50mM HEPES buffer (pH 7.4), 100 mM NaCl); Homo sapiens [Korkmaz 2011]
- 330 mM-1 s-1 for N-succinyl-L-Val-L-Pro-L-Phe-4-nitroanilide (wild type enzyme, in 1.8 M NaCl, pH 8.0, 37°C); Mus musculus [Raymond 2010]
- 560 mM-1 s-1 for Abz-GIATFCPLMPEQ-EDDnp (at 37°C in 50mM HEPES buffer (pH 7.4), 100 mM NaCl); Homo sapiens [Korkmaz 2011]
- 58 mM-1 s-1 for N-succinyl-L-Val-L-Pro-L-Phe-4-nitroanilide (wild type enzyme, in 1.8 M NaCl, pH 8.0, 37°C); Homo sapiens [Raymond 2010]
- 68 mM-1 s-1 for Abz-GIATFCRLMPEQ-EDDnp (at 37°C in 50mM HEPES buffer (pH 7.4), 100 mM NaCl); Homo sapiens [Korkmaz 2011]
- 69 mM-1 s-1 for Abz-GIATFWMLMPEQ-EDDnp (at 37°C in 50mM HEPES buffer (pH 7.4), 100 mM NaCl); Homo sapiens [Korkmaz 2011]
- 69 mM-1 s-1 for Abz-TPWSALQ-YNO2 (at 37°C in 50mM HEPES buffer (pH 7.4), 100 mM NaCl); Homo sapiens [Korkmaz 2011]
- 7.1 mM-1 s-1 for N-succinyl-L-Val-L-Pro-L-Phe-4-nitroanilide (mutant enzyme A226E, in 1.8 M NaCl, pH 8.0, 37°C); Mus musculus [Raymond 2010]
- 8.1 mM-1 s-1 for Abz-TPKSALQ-EDDnp (at 37°C in 50mM HEPES buffer (pH 7.4), 100 mM NaCl); Homo sapiens [Korkmaz 2011]
- 8.5 mM-1 s-1 for N-succinyl-L-Val-L-Pro-L-Phe-4-nitroanilide (mutant enzyme S189A/A226E, in 1.8 M NaCl, pH 8.0, 37°C); Mus musculus [Raymond 2010]
- 817 mM-1 s-1 for Abz-GIATFCDLMPEQ-EDDnp (at 37°C in 50mM HEPES buffer (pH 7.4), 100 mM NaCl); Homo sapiens [Korkmaz 2011]

Specific activity:
- 15% cathepsin G acitivity among total proteolytic activity of fecal supernatants, in patients with ulcerative colitits; Homo sapiens [Dabek 2009]
- 7% cathepsin G acitivity among total proteolytic activity of fecal supernatants, in healthy patients; Homo sapiens [Dabek 2009]
- development of sensitive cathepsin G fluorogenic substrate using combinatorial chemistry methods, overview; Homo sapiens [Lesner 2008]
- 148 µmol/min/mg; Homo sapiens [Bonnefoy 2000]
- 16.14 µmol/min/mg (patients with ulcerative colitis and specific Cat-G inhibitor); Homo sapiens [Dabek 2009]
- 2.02 µmol/min/mg (healthy subjects); Homo sapiens [Dabek 2009]
- 28.34 µmol/min/mg (patients with ulcerative colitis); Homo sapiens [Dabek 2009]
- 3.2 µmol/min/mg; Oryctolagus cuniculus [Cavarra 1995]
- 6.51 µmol/min/mg (purified enzyme); Canis lupus familiaris [Berlov 2001]

Function:
- malfunction (both pharmacologic inhibition of cathepsin G and its congenital absence prolonge the time for platelet thrombus to form in ferric chloride-injured mouse mesenteric arterioles. In a vaso-occlusive model of ischemic stroke, inhibition of cathepsin G and its congenital absence improves cerebral blood flow, reduces histologic brain injury, and improves neurobehavioral outcome); Mus musculus [Faraday 2013]
- malfunction (inhibition of CatG reduces the presentation of antigens to CD4+ T cells); Homo sapiens [Reich 2009]
- malfunction (inhibition of cathepsin G reduces active TGF-beta at the tumor-bone interface); Mus musculus [Wilson 2009b]
- malfunction abrogation of CatG activity results in functional inhibition of proinsulin-reactive T cells; Homo sapiens [Zou 2011]
- malfunction the absence of cathepsin G reduces arterial wall elastin degradation and attenuates early atherosclerosis when mice consume a Western diet for 3 months; Mus musculus [Wang 2014]
- physiological function (Tamm-Horsfall glycoprotein adheres to surface-expressed lactoferrin and cathepsin G on polymorphonuclear neutrophils and transduces signaling via the MAP kinase pathway to enhance polymorphonuclear neutrophil phagocytosis); Homo sapiens [Siao 2011]
- physiological function (acts as a major histocompatibility complex calls II-degrading protease, involved in major histocompatibility complex class II turnover); Homo sapiens [Burster 2010a]
- physiological function (at a concentration of 60 nM, cathepsin G induces a statistically significant acceleration of thrombin generation in blood plasma. With increasing concentrations of cathepsin G, endogenous thrombin potential and thrombin peak decrease also. A statistically significant decrease in all three thrombogram parameters is found at 240 nM. Cathepsin G is not able to induce thrombin generation in factor V- or factor X-depleted plasma); Homo sapiens [Perrin 2010]
- physiological function (cathepsin G is activating pro-MMP9, involved in enhanced TGF-betra signaling); Mus musculus [Wilson 2009b]
- physiological function (cathepsin G originating from primed peripheral polymorphonuclear leukocytes of hemodialysis patients can initiate endothelial dysfunction); Homo sapiens [Cohen-Mazor 2014]
- physiological function (cathepsin G regulates the release and proteolysis of annexin A1 and cathelin-related antimicrobial peptide, which act on neutrophil cell surface receptors to modulate the level of cellular activation. Cathepsin G is required for the release of neutrophil-derived inflammatory mediators); Homo sapiens [Woloszynek 2012]
- physiological function (clearance of internalized pathogens, proteolytic modification of chemokines and cytokines, activation and shedding of cell surface receptors, apoptosis, CatG at the surface of mononuclear cells digest cell surface proteins); Mus musculus, Homo sapiens [Burster 2010b]
- physiological function (induces contact inhibition of cell movement and cell condensation in MCF-7 cells, prmotes E-cadherin/catenin complex foramtion in MCF-7 cells, increases PKD1/E-cadherin complexes in MCF-7 cells); Homo sapiens [Kudo 2009]
- physiological function (neutrophil cathepsin G is a physiologic modulator of platelet thrombus formation in vivo); Homo sapiens, Mus musculus [Faraday 2013]
- physiological function (the enzyme cleaves and activates recombinant human full length interleukin-36gamma to promote CXCL-1 and CXCL-8 expression by human keratinocytes); Homo sapiens [Guo 2019]
- physiological function (the enzyme functions in regulating excessive inflammation); Homo sapiens [Fu 2017]
- physiological function CatG plays a critical role in proinsulin processing and is important in the activation process of diabetogenic T cells; Homo sapiens [Zou 2011]
- physiological function cathepsin G activity lowers plasma low-density lipoprotein and reduces atherosclerosis. The enzyme promotes early atherogenesis through its elastinolytic activity, but suppresses late progression of atherosclerosis by degrading low-density lipoprotein without affecting high-density lipoprotein or triglycerides; Homo sapiens, Mus musculus [Wang 2014]

References:
[Tschesche 1984] Tschesche, H.; Wenzel, H.R.; Engelbrecht, S.; Schnabel, E. Cathepsin G (1984), Methods Enzym. Anal. , 3rd Ed. (Bergmeyer, H. U. , ed. ), 5, 164-170.
[Barrett 1981] Barrett, A.J. Cathepsin G (1981), Methods Enzymol., 80, 561-565.
[Virca 1984] Virca, G.D.; Metz, G.; Schnebli, H.P. Similarities between human and rat leukocyte elastase and cathepsin G (1984), Eur. J. Biochem., 144, 1-9.
[Starkey 1976a] Starkey, P.M.; Barrett, A.J. Human cathepsin G (1976), J. Biochem., 155, 273-278.
[Braun 1987] Braun, N.J.; Bodmer, J.L.; Virca, G.D.; Metz-Virca, G.; Maschler, R.; Bieth, J.G.; Schnebli, H.P. Kinetic studies on the interaction of eglin c with human leukocyte elastase and cathepsin G (1987), Biol. Chem. Hoppe-Seyler, 368, 299-308.
[Bania 1999] Bania, J.; Stachowiak, D.; Polanowski, A. Primary structure and properties of the cathepsin G/chymotrypsin inhibitor from the larval hemolymph of Apis mellifera (1999), Eur. J. Biochem., 262, 680-687.
[Ermolieff 1994] Ermolieff, J.; Boudier, C.; Laine, A.; Meyer, B.; Bieth, J.G. Heparin protects cathepsin G against inhibition by protein proteinase inhibitor (1994), J. Biol. Chem., 269, 29502-29508.
[Hogg 1993] Hogg, P.J.; Owensby, D.A.; Chesterman, C.N. Thrombospondin 1 is a tight-binding competitive inhibitor of neutrophil cathepsin G. Determination of the kinetic mechanism of inhibition and localization of cathepsin G binding to the thrombospondin 1 type 3 repeats (1993), J. Biol. Chem., 268, 21811-21818.
[Cavarra 1995] Cavarra, E.; Santucci, A.; Lungarella, G. Purification and N-terminal amino-acid sequence analysis of rabbit neutrophil cathepsin G (1995), Biol. Chem. Hoppe-Seyler, 376, 371-377.
[Bjoerk 1990] Bjoerk, P.; Ohlsson, K. Purification and N-terminal amino-acid sequence analysis of rat polymorphonuclear leukocyte cathepsin G (1990), Biol. Chem. Hoppe-Seyler, 371, 595-601.
[Maison 1991] Maison, C.M.; Villiers, C.L.; Colomb, M.G. Proteolysis of C3 on U937 cell plasma membranes. Purification of cathepsin G (1991), J. Immunol., 147, 921-926.
[Tani 2001] Tani, K.; Murphy, W.J.; Chertov, O.; Oppenheim, J.J.; Wang, J.M. The neutrophil granule protein cathepsin G activates murine T lymphocytes and upregulates antigen-specific IG production in mice (2001), Biochem. Biophys. Res. Commun., 282, 971-976.
[Berlov 2001] Berlov, M.N.; Lodygin, P.A.; Andreeva, Y.V.; Kokryakov, V.N. Isolation and some physical and chemical properties of elastase and cathepsin G from dog neutrophils (2001), Biochemistry (Moscow), 66, 1008-1013.
[Ledoux 2003] Ledoux, D.; Merciris, D.; Barritault, D.; Caruelle, J.P. Heparin-like dextran derivatives as well as glycosaminoglycans inhibit the enzymatic activity of human cathepsin G (2003), FEBS Lett., 537, 23-29.
[Selim 2001] Selim, T.E.; Ghoneim, H.R.; Abdel Ghaffar, H.A.; Colman, R.W.; Dela Cadena, R.A. High molecular mass kininogen inhibits cathepsin G-induced platelet activation by forming a complex with cathepsin G (2001), Hematol. J., 2, 371-377.
[Greco 2002] Greco, M.N.; Hawkins, M.J.; Powell, E.T.; Almond, H.R., Jr.; Corcoran, T.W.; de Garavilla, L.; Kauffman, J.A.; Recacha, R.; Chattopadhyay, D.; Andrade-Gordon, P.; Maryanoff, B.E. Nonpeptide inhibitors of cathepsin G: optimization of a novel beta-ketophosphonic acid lead by structure-based drug design (2002), J. Am. Chem. Soc., 124, 3810-3811.
[Sambrano 2000] Sambrano, G.R.; Huang, W.; Faruqi, T.; Mahrus, S.; Craik, C.; Coughlin, S.R. Cathepsin G activates protease-activated receptor-4 in human platelets (2000), J. Biol. Chem., 275, 6819-6823.
[Moriuchi 2000] Moriuchi, H.; Moriuchi, M.; Fauci, A.S. Cathepsin G, a neutrophil-derived serine protease, increases susceptibility of macrophages to acute human immunodeficiency virus type 1 infection (2000), J. Virol., 74, 6849-6855.
[Biggs 2001] Biggs, J.R.; Yang, J.; Gullberg, U.; Muchardt, C.; Yaniv, M.; Kraft, A.S. The human brm protein is cleaved during apoptosis: the role of cathepsin G (2001), Proc. Natl. Acad. Sci. USA, 98, 3814-3819.
[Bonnefoy 2000] Bonnefoy, A.; Legrand, C. Proteolysis of subendothelial adhesive glycoproteins (fibronectin, thrombospondin, and von Willebrand factor) by plasmin, leukocyte cathepsin G, and elastase (2000), Thromb. Res., 98, 323-332.
[Sissi 2006] Sissi, C.; Lucatello, L.; Naggi, A.; Torri, G.; Palumbo, M. Interactions of low-molecular-weight semi-synthetic sulfated heparins with human leukocyte elastase and human Cathepsin G (2006), Biochem. Pharmacol., 71, 287-293.
[Stefansson 2004] Stefansson, S.; Yepes, M.; Gorlatova, N.; Day, D.E.; Moore, E.G.; Zabaleta, A.; McMahon, G.A.; Lawrence, D.A. Mutants of plasminogen activator inhibitor-1 designed to inhibit neutrophil elastase and cathepsin G are more effective in vivo than their endogenous inhibitors (2004), J. Biol. Chem., 279, 29981-29987.
[de Garavilla 2005] de Garavilla, L.; Greco, M.N.; Sukumar, N.; Chen, Z.W.; Pineda, A.O.; Mathews, F.S.; Di Cera, E.; Giardino, E.C.; Wells, G.I.; Haertlein, B.J.; Kauffman, J.A.; Corcoran, T.W.; Derian, C.K.; Eckardt, A.J.; Damiano, B.P.; Andrade-Gordon, P.; Maryanoff, B.E. A novel, potent dual inhibitor of the leukocyte proteases cathepsin G and chymase: molecular mechanisms and anti-inflammatory activity in vivo (2005), J. Biol. Chem., 280, 18001-18007.
[Lesner 2008] Lesner, A.; Wysocka, M.; Guzow, K.; Wiczk, W.; Legowska, A.; Rolka, K. Development of sensitive cathepsin G fluorogenic substrate using combinatorial chemistry methods (2008), Anal. Biochem., 375, 306-312.
[Korkmaz 2008a] Korkmaz, B.; Moreau, T.; Gauthier, F. Neutrophil elastase, proteinase 3 and cathepsin G: physicochemical properties, activity and physiopathological functions (2008), Biochimie, 90, 227-242.
[Wysocka 2007] Wysocka, M.; Legowska, A.; Bulak, E.; Jaskiewicz, A.; Miecznikowska, H.; Lesner, A.; Rolka, K. New chromogenic substrates of human neutrophil cathepsin G containing non-natural aromatic amino acid residues in position P1 selected by combinatorial chemistry methods (2007), Mol. Divers., 11, 93-99.
[Miyata 2007] Miyata, J.; Tani, K.; Sato, K.; Otsuka, S.; Urata, T.; Lkhagvaa, B.; Furukawa, C.; Sano, N.; Sone, S. Cathepsin G: the significance in rheumatoid arthritis as a monocyte chemoattractant (2007), Rheumatol. Int., 27, 375-382.
[Sienczyk 2008] Sienczyk, M.; Lesner, A.; Wysocka, M.; Legowska, A.; Pietrusewicz, E.; Rolka, K.; Oleksyszyn, J. New potent cathepsin G phosphonate inhibitors (2008), Bioorg. Med. Chem., 16, 8863-8867.
[Wilson 2008] Wilson, T.J.; Nannuru, K.C.; Futakuchi, M.; Sadanandam, A.; Singh, R.K. Cathepsin G enhances mammary tumor-induced osteolysis by generating soluble receptor activator of nuclear factor-kappaB ligand (2008), Cancer Res., 68, 5803-5811.
[Wilson 2009a] Wilson, T.J.; Nannuru, K.C.; Singh, R.K. Cathepsin G recruits osteoclast precursors via proteolytic activation of protease-activated receptor-1 (2009), Cancer Res., 69, 3188-3195.
[Dabek 2009] Dabek, M.; Ferrier, L.; Roka, R.; Gecse, K.; Annahazi, A.; Moreau, J.; Escourrou, J.; Cartier, C.; Chaumaz, G.; Leveque, M.; Ait-Belgnaoui, A.; Wittmann, T.; Theodorou, V.; Bueno, L. Luminal cathepsin g and protease-activated receptor 4: a duet involved in alterations of the colonic epithelial barrier in ulcerative colitis (2009), Am. J. Pathol., 175, 207-214.
[Wilson 2010] Wilson, T.J.; Nannuru, K.C.; Futakuchi, M.; Singh, R.K. Cathepsin G-mediated enhanced TGF-beta signaling promotes angiogenesis via upregulation of VEGF and MCP-1 (2010), Cancer Lett., 288, 162-169.
[Burster 2010a] Burster, T.; Macmillan, H.; Hou, T.; Schilling, J.; Truong, P.; Boehm, B.O.; Zou, F.; Lau, K.; Strohman, M.; Schaffert, S.; Busch, R.; Mellins, E.D. Masking of a cathepsin G cleavage site in vivo contributes to the proteolytic resistance of major histocompatibility complex class II molecules (2010), Immunology, 130, 436-46.
[Tausch 2009] Tausch, L.; Henkel, A.; Siemoneit, U.; Poeckel, D.; Kather, N.; Franke, L.; Hofmann, B.; Schneider, G.; Angioni, C.; Geisslinger, G.; Skarke, C.; Holtmeier, W.; Beckhaus, T.; Karas, M.; Jauch, J.; Werz, O. Identification of human cathepsin G as a functional target of boswellic acids from the anti-inflammatory remedy frankincense (2009), J. Immunol., 183, 3433-3442.
[Kudo 2009] Kudo, T.; Kigoshi, H.; Hagiwara, T.; Takino, T.; Yamazaki, M.; Yui, S. Cathepsin G, a neutrophil protease, induces compact cell-cell adhesion in MCF-7 human breast cancer cells (2009), Mediators Inflamm., 2009, 850940.
[Wilson 2009b] Wilson, T.J.; Nannuru, K.C.; Singh, R.K. Cathepsin G-mediated activation of pro-matrix metalloproteinase 9 at the tumor-bone interface promotes transforming growth factor-beta signaling and bone destruction (2009), Mol. Cancer Res., 7, 1224-1233.
[Reich 2009] Reich, M.; Lesner, A.; Legowska, A.; Sienczyk, M.; Oleksyszyn, J.; Boehm, B.O.; Burster, T. Application of specific cell permeable cathepsin G inhibitors resulted in reduced antigen processing in primary dendritic cells (2009), Mol. Immunol., 46, 2994-2999.
[Burster 2010b] Burster, T.; Macmillan, H.; Hou, T.; Boehm, B.O.; Mellins, E.D. Cathepsin G: roles in antigen presentation and beyond (2010), Mol. Immunol., 47, 658-665.
[Palesch 2011] Palesch, D.; Sienczyk, M.; Oleksyszyn, J.; Reich, M.; Wieczerzak, E.; Boehm, B.O.; Burster, T. Was the serine protease cathepsin G discovered by S. G. Hedin in 1903 in bovine spleen? (2011), Acta Biochim. Pol., 58, 39-44.
[Korkmaz 2011] Korkmaz, B.; Jegot, G.; Lau, L.C.; Thorpe, M.; Pitois, E.; Juliano, L.; Walls, A.F.; Hellman, L.; Gauthier, F. Discriminating between the activities of human cathepsin G and chymase using fluorogenic substrates (2011), FEBS J., 278, 2635-2646.
[Raymond 2010] Raymond, W.W.; Trivedi, N.N.; Makarova, A.; Ray, M.; Craik, C.S.; Caughey, G.H. How immune peptidases change specificity: cathepsin G gained tryptic function but lost efficiency during primate evolution (2010), J. Immunol., 185, 5360-5368.
[Siao 2011] Siao, S.C.; Li, K.J.; Hsieh, S.C.; Wu, C.H.; Lu, M.C.; Tsai, C.Y.; Yu, C.L. Tamm-Horsfall glycoprotein enhances PMN phagocytosis by binding to cell surface-expressed lactoferrin and cathepsin G that activates MAP kinase pathway (2011), Molecules, 16, 2119-2134.
[Zou 2011] Zou, F.; Schaefer, N.; Palesch, D.; Bruecken, R.; Beck, A.; Sienczyk, M.; Kalbacher, H.; Sun, Z.; Boehm, B.O.; Burster, T. Regulation of cathepsin G reduces the activation of proinsulin-reactive T cells from type 1 diabetes patients (2011), PLoS ONE, 6, e22815.
[Perrin 2010] Perrin, J.; Lecompte, T.; Tournier, A.; Morlon, L.; Marchand-Arvier, M.; Vigneron, C. In vitro effects of human neutrophil cathepsin G on thrombin generation: Both acceleration and decreased potential (2010), Thromb. Haemost., 104, 514-522.
[Wang 2014] Wang, J.; Sjoeberg, S.; Tang, T.T.; Ooerni, K.; Wu, W.; Liu, C.; Secco, B.; Tia, V.; Sukhova, G.K.; Fernandes, C.; Lesner, A.; Kovanen, P.T.; Libby, P.; Cheng, X.; Shi, G.P. Cathepsin G activity lowers plasma LDL and reduces atherosclerosis (2014), Biochim. Biophys. Acta, 1842, 2174-2183.
[Cohen-Mazor 2014] Cohen-Mazor, M.; Mazor, R.; Kristal, B.; Sela, S. Elastase and cathepsin G from primed leukocytes cleave vascular endothelial cadherin in hemodialysis patients (2014), BioMed Res. Int., 2014, 459640.
[Woloszynek 2012] Woloszynek, J.C.; Hu, Y.; Pham, C.T. Cathepsin G-regulated release of formyl peptide receptor agonists modulate neutrophil effector functions (2012), J. Biol. Chem., 287, 34101-34109.
[Faraday 2013] Faraday, N.; Schunke, K.; Saleem, S.; Fu, J.; Wang, B.; Zhang, J.; Morrell, C.; Dore, S. Cathepsin G-dependent modulation of platelet thrombus formation in vivo by blood neutrophils (2013), PLoS ONE, 8, e71447.
[Groborz 2019] Groborz, K.; Kolt, S.; Kasperkiewicz, P.; Drag, M. Internally quenched fluorogenic substrates with unnatural amino acids for cathepsin G investigation (2019), Biochimie, 166, 103-111 .
[Guo 2019] Guo, J.; Tu, J.; Hu, Y.; Song, G.; Yin, Z. Cathepsin G cleaves and activates IL-36gamma and promotes the inflammation of psoriasis (2019), Drug Des. Devel. Ther., 13, 581-588 .
[Fu 2017] Fu, Z.; Thorpe, M.; Alemayehu, R.; Roy, A.; Kervinen, J.; de Garavilla, L.; Abrink, M.; Hellman, L. Highly selective cleavage of cytokines and chemokines by the human mast cell chymase and neutrophil cathepsin G (2017), J. Immunol., 198, 1474-1483 .